Ortholog: cyclohexane-1-carbonyl-CoA reductase (NADP+)
KEGG ortholog K23738
Symbol: chcA
EC: 1.3.1.120

Functional classification:
  KEGG Orthology (KO) > Not Included in Pathway or Brite > Unclassified: metabolism > Enzymes with EC numbers
  Enzymes > 1. Oxidoreductases > 1.3  Acting on the CH-CH group of donors > 1.3.1  With NAD+ or NADP+ as acceptor > 1.3.1.120  cyclohexane-1-carbonyl-CoA reductase (NADP+)

Cross-references:
  COG: COG1028

References:
  Wang P et al. Cloning and characterization of the gene encoding 1-cyclohexenylcarbonyl coenzyme A reductase from Streptomyces collinus. J Bacteriol 178:6873-81 (1996) PMID:8955309
